Age-related macular degeneration
Organism: Homo sapiens. WikiPathways WP5526.
Classified as: age related macular degeneration; retinal pigment epithelial cell

Age-related macular degeneration (AMD) is a leading cause of vision impairment in individuals aged 55 and older in the Western world.  This diagram shows metabolic pathway crosstalk in AMD. 


In AMD, the upregulation of PARP2 expression leads to the downregulation of SIRT1. The depletion of SIRT1, a NAD+-dependent deacetylase, causes acetylation and inactivation of PGC-1α. Reduced SIRT1 levels activate the TORC1 complex in AMD, which inhibits autophagy through phosphorylation-mediated suppression of Atg13 and ULK1. Additionally, activated mTOR enhances glycolysis. MAPK3 expression is reduced in AMD RPE cells, which can result in increased PMAIP1 mRNA levels, leading to higher NOXA protein expression. NOXA promotes changes in the mitochondrial membrane and the release of apoptogenic proteins. MDH1, a key gene in energy metabolism, is upregulated in AMD RPE cells. This cytosolic enzyme plays an essential role in the malate-aspartate shuttle, allowing malate to pass through the mitochondrial membrane, and facilitates the NAD/NADH-dependent reversible oxidation of oxaloacetate to malate. In AMD RPE cells, reduced AMPK activity may disrupt both catabolic and anabolic processes, further downregulating PGC-1α and SIRT1.


Inspired by Figure 7 in Zhang et al. (2020).

Interactions (the order is not curated; it follows the arrows of the diagram):
1. MAPK3 inhibits PMAIP1 [mitochondria]
2. PMAIP1 [mitochondria] leads to [Mitochondrial damage] (dashed line)
3. PMAIP1 [mitochondria] leads to [Apoptosis] (dashed line)
4. PARP2 [nucleus] leads to [Autophagy] (dashed line)
5. PARP2 [nucleus] leads to [Lipid degeneration] (dashed line)
6. PARP2 [nucleus] inhibits PPARGC1A [nucleus] (dashed line)
7. PARP2 [nucleus] inhibits SIRT1 [nucleus]
8. PPARGC1A [nucleus] leads to [Mitochondrion organization and biogenesis] (dashed line)
9. SIRT1 [nucleus] leads to [Autophagy] (dashed line)
10. SIRT1 [nucleus] leads to [Lipid degeneration] (dashed line)
11. SIRT1 [nucleus] inhibits RPTOR
12. SIRT1 [nucleus] leads to Alpha; Beta; Gamma (PRKAA1:PRKAA2:PRKAB1:PRKAB2:PRKAG1:PRKAG2:PRKAG3 complex)
13. SIRT1 [nucleus] leads to [Mitochondrion organization and biogenesis] (dashed line)
14. RPTOR leads to MTOR:RPTOR:MLST8 complex
15. RPTOR leads to [Autophagy] (dashed line)
16. MTOR:RPTOR:MLST8 complex leads to RPS6KB1
17. MTOR:RPTOR:MLST8 complex inhibits [Autophagy] (dashed line)
18. MTOR:RPTOR:MLST8 complex leads to [Glycolysis] (dashed line)
19. RPS6KB1 leads to [Ribosome biogenesis and assembly] (dashed line)
20. Alpha; Beta; Gamma (PRKAA1:PRKAA2:PRKAB1:PRKAB2:PRKAG1:PRKAG2:PRKAG3 complex) leads to [Autophagy] (dashed line)
21. Alpha; Beta; Gamma (PRKAA1:PRKAA2:PRKAB1:PRKAB2:PRKAG1:PRKAG2:PRKAG3 complex) leads to [Lipid degeneration]
22. Alpha; Beta; Gamma (PRKAA1:PRKAA2:PRKAB1:PRKAB2:PRKAG1:PRKAG2:PRKAG3 complex) leads to RPTOR
23. Alpha; Beta; Gamma (PRKAA1:PRKAA2:PRKAB1:PRKAB2:PRKAG1:PRKAG2:PRKAG3 complex) leads to PPARGC1A [nucleus]
24. Alpha; Beta; Gamma (PRKAA1:PRKAA2:PRKAB1:PRKAB2:PRKAG1:PRKAG2:PRKAG3 complex) leads to SIRT1 [nucleus]
25. Alpha; Beta; Gamma (PRKAA1:PRKAA2:PRKAB1:PRKAB2:PRKAG1:PRKAG2:PRKAG3 complex) leads to NAD+
26. NAD+ leads to SIRT1 [nucleus]
27. NAD+ leads to MDH1
28. MDH1 leads to PMAIP1 [mitochondria]
29. MDH1 leads to [Apoptosis] (dashed line)
30. MDH1 leads to NAD+
31. MDH1 leads to Malate
32. MDH1 leads to Oxaloacetate
33. Malate leads to Oxaloacetate
34. Oxaloacetate leads to Malate

Genes and proteins (17): SIRT1, MTOR, RPS6KB1, MAPK3, PMAIP1, MDH1, RPTOR, MLST8, PRKAA1, PRKAA2, PRKAB1, PRKAB2, PRKAG1, PRKAG2, PRKAG3, PARP2, PPARGC1A

Metabolites: Malate (CHEBI:25115), Oxaloacetate (CHEBI:16452), NAD+ (CHEBI:15846)

Linked pathways: Mitochondrion organization and biogenesis; Lipid degeneration; Autophagy; Ribosome biogenesis and assembly; Glycolysis; Mitochondrial damage; Apoptosis
Diagram labels: Legend; Indirect regulation; Bold; Upregulated in AMD vs. normal; Italic; Downregulated in AMD vs. normal; mTORC1; Retinal pigment epithelial cell; AMPK; Nucleus
Notes on components:
- PPARGC1A: "PGC1a" in source
References:
- Zhang M et al. (2020) Dysregulated metabolic pathways in age-related macular degeneration. Sci Rep. PMID 32051464